RHEA:33319: a 1-acyl-sn-glycero-3-phosphate + octadecanoyl-CoA = a 1-acyl-2-octadecanoyl-sn-glycero-3-phosphate + CoA

Participants:
- a 1-acyl-sn-glycero-3-phosphate [1-acyl-sn-glycerol 3-phosphate(2−)]: CHEBI:57970; formula C4H6O7PR, charge -2; SMILES *C(=O)OC[C@@H](O)COP(=O)([O-])[O-]
- octadecanoyl-CoA [stearoyl-CoA(4−)]: CHEBI:57394; formula C39H66N7O17P3S, charge -4; SMILES CCCCCCCCCCCCCCCCCC(=O)SCCNC(=O)CCNC(=O)[C@H](O)C(C)(C)COP(=O)([O-])OP(=O)([O-])OC[C@H]1O[C@@H](n2cnc3c(N)ncnc32)[C@H](O)[C@@H]1OP(=O)([O-])[O-]
- a 1-acyl-2-octadecanoyl-sn-glycero-3-phosphate [1-acyl-2-octadecanoyl-sn-glycero-3-phosphate(2−)]: CHEBI:64861; formula C22H40O8PR, charge -2; SMILES *C(=O)OC[C@H](COP(=O)([O-])[O-])OC(=O)CCCCCCCCCCCCCCCCC
- CoA [coenzyme A(4−)]: CHEBI:57287; formula C21H32N7O16P3S, charge -4; SMILES CC(C)(COP(=O)([O-])OP(=O)([O-])OC[C@H]1O[C@@H](n2cnc3c(N)ncnc32)[C@H](O)[C@@H]1OP(=O)([O-])[O-])[C@@H](O)C(=O)NCCC(=O)NCCS
Reaction SMILES (left to right): *C(=O)OC[C@@H](O)COP(=O)([O-])[O-].CCCCCCCCCCCCCCCCCC(=O)SCCNC(=O)CCNC(=O)[C@H](O)C(C)(C)COP(=O)([O-])OP(=O)([O-])OC[C@H]1O[C@@H](N2C=NC3=C2N=CN=C3N)[C@H](O)[C@@H]1OP(=O)([O-])[O-]>>*C(=O)OC[C@]([H])(COP(=O)([O-])[O-])OC(=O)CCCCCCCCCCCCCCCCC.CC(C)(COP(=O)([O-])OP(=O)([O-])OC[C@H]1O[C@@H](N2C=NC3=C2N=CN=C3N)[C@H](O)[C@@H]1OP(=O)([O-])[O-])[C@@H](O)C(=O)NCCC(=O)NCCS
Status: approved, chemically balanced.
Gene Ontology function: GO:0003841 1-acylglycerol-3-phosphate O-acyltransferase activity
Specific form of: a 1-acyl-sn-glycero-3-phosphate + an acyl-CoA = a 1,2-diacyl-sn-glycero-3-phosphate + CoA (RHEA:19709)
General form of 2 reaction(s):
- 1-hexadecanoyl-sn-glycero-3-phosphate + octadecanoyl-CoA = 1-hexadecanoyl-2-octadecanoyl-sn-glycero-3-phosphate + CoA (RHEA:35907)
- 1-(9Z-octadecenoyl)-sn-glycero-3-phosphate + octadecanoyl-CoA = 1-(9Z-octadecenoyl)-2-octadecanoyl-sn-glycero-3-phosphate + CoA (RHEA:37147)

Literature: PMID:20694142
